A KEGG ortholog group

## Pathways
  Cell cycle (map04110)
  Cell cycle - yeast (map04111)
  Meiosis - yeast (map04113)

## Functional classification
  KEGG Orthology (KO) > Brite Hierarchies > Protein families: genetic information processing > DNA replication proteins
  KEGG Orthology (KO) > Brite Hierarchies > Protein families: genetic information processing > Chromosome and associated proteins
  DNA replication proteins > Eukaryotic type > DNA Replication Initiation Factors > pre-RC (pre-replication complex)
  Chromosome and associated proteins > Eukaryotic type > Centrosome formation proteins > Centrosome duplication proteins > Other centrosome duplication proteins

The ortholog described above: origin recognition complex subunit 3
KEGG ortholog K02605
Symbol: ORC3

## Genes in model organisms
  Homo sapiens (human): ORC3
  Mus musculus (house mouse): Orc3
  Drosophila melanogaster (fruit fly): Orc3
  Saccharomyces cerevisiae (budding yeast): ORC3
  Arabidopsis thaliana (thale cress): ORC3
  Rattus norvegicus (rat): Orc3
  Danio rerio (zebrafish): orc3
  Schizosaccharomyces pombe (fission yeast): orc3
  Oryza sativa japonica (Japanese rice): ORC3

## References
  Chan KM and Zhang Z. Leucine-rich repeat and WD repeat-containing protein 1 is recruited to pericentric heterochromatin by trimethylated lysine 9 of histone H3 and maintains heterochromatin silencing. J Biol Chem 287:15024-33 (2012) doi:10.1074/jbc.M111.337980
